# GalR - Desulfovibrionales

Organism: Desulfovibrionales
Source: RegPrecise 3
Regulator type: Transcription factor
Regulation mode: repressor
Genomes: Desulfovibrio desulfuricans G20 (8 genes); Desulfovibrio salexigens DSM 2638 (8 genes)
Most common sites: AATTGCAAACGTTTGCATCA, AACTGCAAACGTTTGCAGCA, TTCCGAAAACGTTTGCGGTT, TTGCACAATCGTTTGCAGAA, AATGGAAAAGGTTTTCGGTA

Regulated gene orthologs, most conserved first:
- galT (Galactose-1-phosphate uridylyltransferase (EC 2.7.7.12)): 2 of 2 genomes (Dde_3652, Desal_0508)
- galR (Galactose utilization transcriptional regulator GalR, LacI family): 2 of 2 genomes (Dde_3654, Desal_0506)
- galM (Aldose 1-epimerase EC=5.1.3.3): 2 of 2 genomes (Dde_3655, Desal_0505)
- galA (Predicted galactose-specific ABC transporter, ATP-binding component): 2 of 2 genomes (Dde_3656, Desal_0504)
- galB (Predicted galactose-specific ABC transporter, periplasmic component): 2 of 2 genomes (Dde_3657, Desal_0503)
- galC (Predicted galactose-specific ABC transporter, permease components): 2 of 2 genomes (Dde_3658, Desal_0502)
- galD (Predicted galactose-specific ABC transporter, permease protein): 2 of 2 genomes (Dde_3659, Desal_0501)
- galK (Galactokinase (EC 2.7.1.6)): 1 of 2 genomes (Dde_3653)

Biological process: Galactose utilization
Effector: Galactose
Regulator family: LacI
